5,7,22,24(28)-Ergostatetraenol (cpd03223) in ModelSEED biochemistry

formula C28H42O, charge 0, mass 394.0; SMILES C=C(/C=C/[C@@H](C)[C@H]1CC[C@H]2C3=CC=C4C[C@@H](O)CC[C@]4(C)[C@H]3CC[C@]12C)C(C)C; InChIKey SQFQJKZSFOZDJY-CVGLIYDESA-N

Synonyms: (22E)-24-methylcholesta-5,7,22,24(24(1))-tetraen-3beta-ol; (22E)-ergosta-5,7,22,24(28)-tetraen-3beta-ol; Ergosta-5,7,22,24(24(1))-tetraen-3beta-ol; Ergosta-5,7,22,24(241)-tetraen-3beta-ol; Ergosta-5,7,22,24(28)-tetraen-3beta-ol; Ergosta-5,7,22,24,(28)-tetraen-3beta-ol; ergosta-5,7,22,23(28)-tetraen-3-beta-ol; ergosta-5,7,22,23(28)-tetraen-3beta-ol

KEGG C05440; MetaCyc 57222428-ERGOSTATETRAENOL; ChEBI 18249; BiGG ergtetrol

Formed in:
- S-Adenosyl-L-methionine + Desmosterol <=> S-Adenosyl-homocysteine + 5 H+ + 5,7,22,24(28)-Ergostatetraenol (rxn03259)
- Ergosterol + A <=> 2 H+ + 5,7,22,24(28)-Ergostatetraenol + AH2 (rxn06450, EC 1.3.1.71)
- O2 + S-Adenosyl-L-methionine + Zymosterol => 2 H2O + S-Adenosyl-homocysteine + H+ + 5,7,22,24(28)-Ergostatetraenol (rxn09619)
- 5,7,22,24(28)-Ergostatetraenol [inside] <=> 5,7,22,24(28)-Ergostatetraenol [outside] (rxn09645)
- NADPH + O2 + H+ + 5,7,24(28)-Ergostatrienol => 2 H2O + NADP + 5,7,22,24(28)-Ergostatetraenol (rxn12919)
- NADH + O2 + H+ + 5,7,24(28)-Ergostatrienol => 2 H2O + NAD + 5,7,22,24(28)-Ergostatetraenol (rxn13234)
- O2 + 5-Dehydroepisterol + Reduced flavin <=> 2 H2O + H+ + 5,7,22,24(28)-Ergostatetraenol + Flavin (rxn43828)
- NADPH + O2 + H+ + 5-Dehydroepisterol => 2 H2O + NADP + 5,7,22,24(28)-Ergostatetraenol (rxn50191)
- H2O + ergosta-5,7,22,24(28)-tetraen-3beta-yl acetate => Acetate + H+ + 5,7,22,24(28)-Ergostatetraenol (rxn50201)
Consumed in:
- NADPH + H+ + 5,7,22,24(28)-Ergostatetraenol => NADP + Ergosterol (rxn03913, EC 1.3.1.71)
- NADPH + H+ + 5,7,22,24(28)-Ergostatetraenol => NADP + 5,7,24(28)-Ergostatrienol (rxn07337)
- 0.005603 Ergosterol + 3.2e-05 Lanosterol + 0.000114 Fecosterol + 1.5e-05 Zymosterol + 0.000125 5,7,22,24(28)-Ergostatetraenol + 0.000373 ps_BS + 0.000697 Phosphatidylethanolamine + 0.002884 Lecithin + 0.000781 Triglyceride + 0.001531 1-Phosphatidyl-myo-inositol + 9.6e-05 Episterol + 5.6e-05 4,4-dimethylzymosterol + 0.000812 ergosterol-ester + 6.6e-05 inositol-mannose-P-inositol-P-D-ceramide + 0.000351 inositol-mannose-P-inositol-P-P-ceramide + 0.000206 acyl-acid <=> lipids (rxn12877)
- 0.005155 Ergosterol + 7.4e-05 Lanosterol + 6.8e-05 Fecosterol + 1.5e-05 Zymosterol + 0.000167 5,7,22,24(28)-Ergostatetraenol + 0.000302 ps_BS + 8.3e-05 Phosphatidylethanolamine + 0.00166 Lecithin + 0.003618 Triglyceride + 0.001656 1-Phosphatidyl-myo-inositol + 6.2e-05 Episterol + 4.6e-05 4,4-dimethylzymosterol + 0.004632 ergosterol-ester + 9e-06 inositol-mannose-P-inositol-P-D-ceramide + 7.5e-05 inositol-mannose-P-inositol-P-P-ceramide + 0.000723 acyl-acid <=> lipids (rxn13038)
- NADPH + H+ + 5,7,22,24(28)-Ergostatetraenol => NADP + 5-Dehydroepisterol (rxn15680)
- Acetyl-CoA + 5,7,22,24(28)-Ergostatetraenol <=> CoA + ergosta-5,7,22,24(28)-tetraen-3beta-yl acetate (rxn50202)